# References for The ATP Exporter (ATP-E) Family (TC 9.A.6)

Belous, A.E., C.M. Jones, A. Wakata, C.D. Knox, I.B. Nicoud, J. Pierce, and R.S. Chari. (2006). Mitochondrial calcium transport is regulated by P2Y(1)- and P2Y(2)-like mitochondrial receptors. J. Cell. Biochem. 99: 1165-1174.
Maneesri, J., M. Azuma, Y. Sakai, K. Igarashi, T. Matsumoto, H. Fukuda, A. Kondo, and H. Ooshima. (2005). Deletion of MCD4 involved in glycosylphosphatidylinositol (GPI) anchor synthesis leads to an increase in β-1,6-glucan level and a decrease in GPI-anchored protein and mannan levels in the cell wall of Saccharomyces cerevisiae. J. Biosci. Bioeng. 99: 354-360.
Zhong, X., R. Malhotra, and G. Guidotti. (2003). ATP uptake in the Golgi and extracellular release require Mcd4 protein and the vacuolar H+-ATPase. J. Biol. Chem. 278: 33436-33444.